# Excessive secretion of growth hormone
KEGG disease H01864
Category: Endocrine and metabolic disease

Excessive secretion of growth hormone (GH) causes acromegaly and pituitary gigantism. They have the same pathogenetic mechanism, but differ regarding the age of onset. Gigantism occurs much earlier in life when the skeleton still has the potential to grow, a developmental phase now known as prepubertal. Although most cases occur as a result of a sporadic GH-secreting pituitary adenoma, they can occur in a familial setting.

Genes:
AIP (AHR interacting HSP90 co-chaperone)
GPR101 (G protein-coupled receptor 101)

Subgroups:
Acromegaly
Pituitary gigantism

Classification:
Human diseases in ICD-11 classification > 05 Endocrine, nutritional or metabolic diseases > Endocrine diseases > Disorders of the pituitary hormone system > 5A60  Hyperfunction of pituitary gland

Cross-references:
ICD-11: 5A60.0
MeSH: D000172 D005877
OMIM: 102200 300943

References:
Herder WW. Familial gigantism. Clinics (Sao Paulo) 67 Suppl 1:29-32 (2012) doi:10.6061/clinics/2012(Sup01)06
Trivellin G et al. Gigantism and acromegaly due to Xq26 microduplications and GPR101 mutation. N Engl J Med 371:2363-74 (2014) doi:10.1056/NEJMoa1408028
Vierimaa O et al. Pituitary adenoma predisposition caused by germline mutations in the AIP gene. Science 312:1228-30 (2006) doi:10.1126/science.1126100
